abca12 (ZFIN:ZDB-GENE-030131-9790)
Organism: Danio rerio
Type: Gene Ontology causal activity model

Annotated activities:
- abca12 acts causally upstream of or within epidermis morphogenesis [PMID 21816950]